Reaction: (S)-3-Hydroxybutanoate <-> (S)-3-Hydroxybutanoate (SABIO-RK)

Mus musculus: enzyme, Slc16a1 (P53986). Source: The kinetics, substrate and inhibitor specificity of the lactate transporter of Ehrlich-Lettre tumour cells studied with the intracellular pH indicator BCECF (PMID 7818477).
  - (S)-3-Hydroxybutanoate => (S)-3-Hydroxybutanoate; tissue Ehrlich ascites tumor cell; pH 7.4, 25 °C; Km((S)-3-Hydroxybutanoate) 0.0114 ± 0.00082 M, rate const. 0.0007833 ± 1.667e-05 s^-1, Vmax 0.0001513 ± 2.183e-05 M s^-1
Rattus norvegicus: enzyme, Slc16a1 (P53987). Source: The kinetics, substrate, and inhibitor specificity of the monocarboxylate (lactate) transporter of rat liver cells determined using the fluorescent intracellular pH indicator, 2',7'-bis(carboxyethyl)-5(6)-carboxyfluorescein (PMID 8557697).
  - (S)-3-Hydroxybutanoate => (S)-3-Hydroxybutanoate; tissue hepatocyte; rate law Michaelis-Menten; pH 7.4, 25 °C; Vmax 0.000135 ± 1e-05 M s^-1, Km((S)-3-Hydroxybutanoate) 0.0127 ± 0.00139 M